# arsenite methyltransferase
EC 2.1.1.137
Class: Transferases > Transferring one-carbon groups > Methyltransferases
Systematic name: S-adenosyl-L-methionine:arsenous acid As-methyltransferase
Also called: AS3MT (gene name); arsM (gene name); S-adenosyl-L-methionine:arsenic(III) methyltransferase; S-adenosyl-L-methionine:methylarsonite As-methyltransferase; methylarsonite methyltransferase

[Reaction]
* (1) S-adenosyl-L-methionine + arsenic triglutathione + thioredoxin + 2 H2O = S-adenosyl-L-homocysteine + methylarsonous acid + 3 glutathione + thioredoxin disulfide
* (2) 2 S-adenosyl-L-methionine + arsenic triglutathione + 2 thioredoxin + H2O = S-adenosyl-L-homocysteine + dimethylarsinous acid + 3 glutathione + 2 thioredoxin disulfide
* (3) 3 S-adenosyl-L-methionine + arsenic triglutathione + 3 thioredoxin = S-adenosyl-L-homocysteine + trimethylarsane + 3 glutathione + 3 thioredoxin disulfide

[Reactions in KEGG]
* S-Adenosyl-L-methionine + Arsenic triglutathione + Thioredoxin + 2 H2O <=> S-Adenosyl-L-homocysteine + Methanearsonous acid + 3 Glutathione + Thioredoxin disulfide (R12917)
* 2 S-Adenosyl-L-methionine + Arsenic triglutathione + 2 Thioredoxin + H2O <=> 2 S-Adenosyl-L-homocysteine + Dimethylarsinous acid + 3 Glutathione + 2 Thioredoxin disulfide (R12918)
* 3 S-Adenosyl-L-methionine + Arsenic triglutathione + 3 Thioredoxin <=> 3 S-Adenosyl-L-homocysteine + Trimethylarsane + 3 Glutathione + 3 Thioredoxin disulfide (R12919)
* S-Adenosyl-L-methionine + Methanearsonous acid <=> S-Adenosyl-L-homocysteine + Cacodylate (R05756)
* S-Adenosyl-L-methionine + Arsenite <=> S-Adenosyl-L-homocysteine + Methylarsonate (R05755)

[Substrates]
* S-adenosyl-L-methionine; arsenic triglutathione; thioredoxin; H2O

[Products]
* S-adenosyl-L-homocysteine; methylarsonous acid; glutathione; thioredoxin disulfide; dimethylarsinous acid; trimethylarsane

[Comment]
* An enzyme responsible for synthesis of trivalent methylarsenical antibiotics in microbes [11] or detoxification of inorganic arsenous acid in animals. The in vivo substrate is arsenic triglutathione or similar thiol (depending on the organism) [6], from which the arsenic is transferred to the enzyme forming bonds with the thiol groups of three cysteine residues [10] via a disulfide bond cascade pathway [7, 8]. Most of the substrates undergo two methylations and are converted to dimethylarsinous acid [9]. However, a small fraction are released earlier as methylarsonous acid, and a smaller amount proceeds via a third methylation, resulting in the volatile product trimethylarsane. Methylation involves temporary oxidation to arsenic(V) valency, followed by reduction back to arsenic(III) valency using electrons provided by thioredoxin or a similar reduction system. The arsenic(III) products are quickly oxidized in the presence of oxygen to the corresponding arsenic(V) species.

[Orthologs]
* arsenite methyltransferase (AS3MT, K07755): human AS3MT

[History]
* EC 2.1.1.137 created 2000, (EC 2.1.1.138 incorporated 2003), modified 2003, modified 2021

[References]
* Zakharyan R et al. Enzymatic methylation of arsenic compounds: assay, partial purification, and properties of arsenite methyltransferase and monomethylarsonic acid methyltransferase of rabbit liver. Chem Res Toxicol 8:1029-38 (1995) PMID:8605285
* Zakharyan RA et al. Enzymatic methylation of arsenic compounds. III. The marmoset and tamarin, but not the rhesus, monkeys are deficient in methyltransferases that methylate inorganic arsenic. Toxicol Appl Pharmacol 140:77-84 (1996) PMID:8806872
* Zakharyan RA and Aposhian HV. Enzymatic reduction of arsenic compounds in mammalian systems: the rate-limiting enzyme of rabbit liver arsenic biotransformation is MMA(V) reductase. Chem Res Toxicol 12:1278-83 (1999) PMID:10604879
* Zakharyan RA et al. Enzymatic methylation of arsenic compounds. VII. Monomethylarsonous acid (MMAIII) is the substrate for MMA methyltransferase of rabbit liver and human hepatocytes. Toxicol Appl Pharmacol 158:9-15 (1999) PMID:10387927
* Lin S et al. A novel S-adenosyl-L-methionine:arsenic(III) methyltransferase from rat liver cytosol. J Biol Chem 277:10795-803 (2002) PMID:11790780
* Hayakawa T et al. A new metabolic pathway of arsenite: arsenic-glutathione complexes are substrates for human arsenic methyltransferase Cyt19. Arch Toxicol 79:183-91 (2005) PMID:15526190
* Dheeman DS et al. Pathway of human AS3MT arsenic methylation. Chem Res Toxicol 27:1979-89 (2014) PMID:25325836
* Marapakala K et al. A disulfide-bond cascade mechanism for arsenic(III) S-adenosylmethionine methyltransferase. Acta Crystallogr D Biol Crystallogr 71:505-15 (2015) PMID:25760600
* Yang HC and Rosen BP. New mechanisms of bacterial arsenic resistance. Biomed J 39:5-13 (2016) PMID:27105594
* Packianathan C et al. The Structure of an As(III) S-Adenosylmethionine Methyltransferase with 3-Coordinately Bound As(III) Depicts the First Step in Catalysis. Biochemistry 57:4083-4092 (2018) PMID:29894638
* Chen J et al. The antibiotic action of methylarsenite is an emergent property of microbial communities. Mol Microbiol 111:487-494 (2019) PMID:30520200
